Ortholog: Straboviridae baseplate hub assembly protein Gp26
KEGG ortholog K26790
Symbol: gp26

Pathways
  Virion - Bacteriophages T4 and T7 (map03259)

Functional classification
  KEGG Orthology (KO) > Brite Hierarchies > Viral protein families > Viral proteins
  Viral proteins > dsDNA viruses (phages) > Escherichia phage

Cross-references
  TC: 1.K.1.1.1

References
  Nivinskas R et al. Bacteriophage T4 gene 26. Nucleic Acids Res 18:1913 (1990) PMID:2186370
  Kozloff LM and Lute M. Identification of bacteriophage T4D gene products 26 and 51 as baseplate hub structural components. J Virol 52:344-9 (1984) PMID:6387173
